Scheme of mammalian tryptophan catabolism
Deficient Tryptophan Catabolism along the Kynurenine Pathway Reveals That the Epididymis Is in a Unique Tolerogenic State. Aicha Jrad-Lamine, et al. J Biol Chem. 2011 Mar 11;286(10):8030-8042. PMC3048690, F1

Scheme of mammalian tryptophan catabolism. Briefly, in mammalian cells, tryptophan is used mostly for protein synthesis. In a second quantitatively important pathway (driven by IDO in most cell types and by TDO more specifically in liver cells), it is the starting point of the kynurenine pathway. The kynurenine pathway gives birth to several metabolites, providing the appropriate enzymes that metabolize the various kynurenine intermediates are expressed. The main route of the kynurenine pathway leads to the formation of N-formyl kynurenine, l-kynurenine, 3-hydroxykynurenine, 3-hydroxyanthranilic acid, quinolinic acid, nicotinic acid, and in fine nicotinamine adenine dinucleotides. Additional lateral branches of the kynurenine pathway lead to the formation of other terminal kynurenines, such as KA, xanthurenic acid, and anthranilic acid. Kynurenines indicated in boldface type (i.e. l-kynurenine and KA) correspond to the most abundant kynurenines found in caput epididymal tissue. Outside the kynurenine pathway, tryptophan is also the precursor of serotonin and melatonin. A very small proportion of tryptophan is also transformed into indol derivatives, such as indoxyl acetic acid. Conversion of Trp to N-formyl kynurenine is achieved via IDO and/or TDO. Kynurenine intermediates and terminal kynurenines are produced through the action of several distinct enzymes, including formaminase (arylformamidase; AFMID), kynurenine aminotransferase (KAT; also known as AADAT), kynureninase (KYNU), kynurenine 3-hydroxylase (K3H; also known as KMO), and 3-hydroxyamino oxidase (3HAO).
